Siroheme (cpd00557) in ModelSEED biochemistry

formula C42H36FeN4O16, charge -8, mass 908.0; SMILES C[C@@]1(CC(=O)[O-])c2cc3nc(cc4[n-]c(cc5[n-]c(cc(n2)[C@H]1CCC(=O)[O-])c(CC(=O)[O-])c5CCC(=O)[O-])c(CCC(=O)[O-])c4CC(=O)[O-])[C@@](C)(CC(=O)[O-])[C@@H]3CCC(=O)[O-].[Fe+2]; InChIKey DLKSSIHHLYNIKN-QIISWYHFSA-D

Synonyms: [3,3',3'',3'''-[(7S,8S,12S,13S)-3,8,13,17-tetrakis(carboxymethyl)-8,13-dimethyl-7,8,12,13-tetrahydroporphyrin-2,7,12,18-tetrayl-kappaN(21),kappaN(22),kappaN(23),kappaN(24)]tetrapropanoato(10-)]ferrate(6-); siroheme hexaanion

KEGG C00748; MetaCyc SIROHEME; ChEBI 60052; BiGG sheme

Formed in:
- Fe+2 + Sirochlorin <=> 3 H+ + Siroheme (rxn10007)
- Fe+2 + sirohydrochlorin 2 <=> 2 H+ + Siroheme (rxn10623)
- Sirohydrochlorin + Iron(II) mycobactin T <=> 4 H+ + Siroheme + mycobactin T (rxn10789)
- Fe + Sirohydrochlorin <=> 2 H+ + Siroheme (rxn12221)
- Siroheme [outside] <=> Siroheme [inside] (rxn29728)
- H+ [outside] + Siroheme [outside] <=> H+ [inside] + Siroheme [inside] (rxn29789)
Consumed in:
- 2 H+ + Siroheme <=> Sirohydrochlorin + Fe+2 (rxn02056, EC 4.99.1.4)
- 0.07 NAD + 0.07 NADP + 0.08 CoA + 0.07 FAD + 0.08 Pyridoxal phosphate + 0.08 S-Adenosyl-L-methionine + 0.08 Heme + 0.07 FMN + 0.08 TPP + 0.08 Tetrahydrofolate + 0.08 Siroheme + 0.08 Bactoprenyl diphosphate + 0.08 Q <=> 0.61 generic cofactor molecule (mass) (rxn12214)
- 0.07 NAD + 0.07 NADP + 0.08 CoA + 0.07 FAD + 0.08 Pyridoxal phosphate + 0.08 S-Adenosyl-L-methionine + 0.08 Heme + 0.07 FMN + 0.08 TPP + 0.08 Tetrahydrofolate + 0.08 Siroheme + 0.08 Bactoprenyl diphosphate + 0.08 Ubiquinone-8 <=> 0.61 generic cofactor molecule (mass) (rxn12496)
- 2 H+ + Siroheme <=> 2 CO2 + 12,18-didecarboxysiroheme (rxn41217, EC 4.1.1.111)
- 2 H+ + Siroheme <=> 2 CO2 + 12,18-didecarboxysiroheme (rxn49256)